Organism: Staphylococcus aureus (strain bovine RF122 / ET3-1)

Sub-pathway: S-methyl-5-thio-alpha-D-ribose 1-phosphate from S-methyl-5'-thioadenosine (hydrolase route)
Step 1 of 2: 5'-methylthioadenosine/S-adenosylhomocysteine nucleosidase, gene mtnN (SAB1471c), UniProt Q2YT29, EC 3.2.2.9
  S-adenosyl-L-homocysteine + H2O = S-(5-deoxy-D-ribos-5-yl)-L-homocysteine + adenine [RHEA:17805]
  S-methyl-5'-thioadenosine + H2O = 5-(methylsulfanyl)-D-ribose + adenine [RHEA:13617]
  5'-deoxyadenosine + H2O => 5-deoxy-D-ribose + adenine [RHEA:29859]
  Function: Catalyzes the irreversible cleavage of the glycosidic bond in both 5'-methylthioadenosine (MTA) and S-adenosylhomocysteine (SAH/AdoHcy) to adenine and the corresponding thioribose, 5'-methylthioribose and S-ribosylhomocysteine, respectively. Also cleaves 5'-deoxyadenosine, a toxic by-product of radical S-adenosylmethionine (SAM) enzymes, into 5-deoxyribose and adenine.
  Evidence for the pathway: by sequence model

Pathway: L-methionine biosynthesis via salvage pathway (amino-acid biosynthesis) in Staphylococcus aureus (strain bovine RF122 / ET3-1).
